Pgr (progesterone receptor)
Mus musculus, TRRUST v2

Content: regulatory links found by sentence-based text mining and checked by hand

Activated targets (4):
- Adam8 (a disintegrin and metallopeptidase domain 8): PMID 18287572
- Esr1 (estrogen receptor 1 (alpha)): PMID 16982776
- Klf5 (Kruppel-like transcription factor 5): PMID 21566082
- Nfkbia (nuclear factor of kappa light polypeptide gene enhancer in B cells inhibitor, alpha): PMID 12361720

Repressed targets (1):
- H19 (H19, imprinted maternally expressed transcript): PMID 10442637

Targets, direction not stated (9):
- Ptger2 (prostaglandin E receptor 2 (subtype EP2)): PMID 12940822
- Cyp19a1 (cytochrome P450, family 19, subfamily a, polypeptide 1): PMID 21628418
- Ihh (Indian hedgehog): PMID 22155565
- Csn2 (casein beta): PMID 16973758
- Id4 (inhibitor of DNA binding 4): PMID 18687774
- Fam89b (family with sequence similarity 89, member B): PMID 12554659, 7797076
- Fshb (follicle stimulating hormone beta): PMID 22294749
- Bcl2l1 (BCL2-like 1): PMID 14679196
- Trp63 (transformation related protein 63): PMID 24692510
